MNXR171640: reaction in the MetaNetX namespace

Reaction: reduced [NADPH--hemoprotein reductase] (MNXM1090405) + germacra-1(10),4,11(13)-trien-12-al (MNXM2678) + O2 (MNXM735438) = oxidized [NADPH--hemoprotein reductase] (MNXM1090406) + germacra-1(10),4,11(13)-trien-12-oate (MNXM1830) + H2O (WATER)
Not balanced or not checked.
Compounds:
- reduced [NADPH--hemoprotein reductase] (MNXM1090405; rheaG:11964)
- germacra-1(10),4,11(13)-trien-12-al (MNXM2678; chebi:62091), C15H22O, charge 0, SMILES C=C(C=O)[C@H]1C/C=C(\C)CC/C=C(\C)CC1
- O2 (MNXM735438; chebi:15379), O2, charge 0, SMILES O=O
- oxidized [NADPH--hemoprotein reductase] (MNXM1090406; rheaG:11965)
- germacra-1(10),4,11(13)-trien-12-oate (MNXM1830; chebi:61301), C15H21O2, charge -1, SMILES C=C(C(=O)[O-])[C@H]1C/C=C(\C)CC/C=C(\C)CC1
- H2O (WATER; mnx:WATER), H2O, charge 0, SMILES [H]O[H]

The same reaction in each source database:
- Rhea 61316: germacra-1(10),4,11(13)-trien-12-al + reduced [NADPH--hemoprotein reductase] + O2 = germacra-1(10),4,11(13)-trien-12-oate + oxidized [NADPH--hemoprotein reductase] + H2O + 2 H(+)
